MNXR172508: deoxyadenosine kinase

Reaction: dTTP (MNXM394) + 2'-deoxyadenosine (MNXM625) = dAMP (MNXM432) + 5-methyl-UDP (MNXM83408)
Not balanced or not checked.
Compounds:
- dTTP (MNXM394; chebi:37568), C10H13N2O14P3, charge -4, SMILES CC1=CN([C@H]2C[C@H](O)[C@@H](COP(=O)([O-])OP(=O)([O-])OP(=O)([O-])[O-])O2)C(=O)NC1=O
- 2'-deoxyadenosine (MNXM625; chebi:17256), C10H13N5O3, charge 0, SMILES NC1=NC=NC2=C1N=CN2[C@H]1C[C@H](O)[C@@H](CO)O1
- dAMP (MNXM432; chebi:58245), C10H12N5O6P, charge -2, SMILES NC1=NC=NC2=C1N=CN2[C@H]1C[C@H](O)[C@@H](COP(=O)([O-])[O-])O1
- 5-methyl-UDP (MNXM83408; chebi:61417), C10H13N2O12P2, charge -3, SMILES CC1=CN([C@@H]2O[C@H](COP(=O)([O-])OP(=O)([O-])[O-])[C@@H](O)[C@H]2O)C(=O)NC1=O
EC numbers: 2.7.1.76 (deoxyadenosine kinase)

The same reaction in each source database:
- SABIO-RK 14672: dTTP + Deoxyadenosine = dAMP + TDP
